Decreased, Plasma sodium concentrations leads to Decreased, blood plasma volume
Key event relationship 3346, AOP-Wiki
Upstream event: Decreased, Plasma sodium concentrations
Downstream event: Decreased, blood plasma volume

Taxa (evidence): fish (high)
Life stages: All life stages (high)
Sex: Unspecific (high)

Part of:
- Decreased Sodium/Potassium ATPase activity leads to Heart failure (AOP 539)

Description:
Decreased blood sodium plasma concentrations lead to decreased blood plasma volume through osmotic relationships in which fluid moves from a lower concentration solution to a higher concentration solution. As a major ion component of blood (Wichmann and Althaus 2020), plasma sodium concentrations are important in maintaining fluid concentration balance between blood and surrounding tissues. When blood plasma sodium concentrations decrease, ion concentrations in blood are lower than the surrounding tissue, causing water to flow into surrounding tissues, and causing a decrease in blood plasma volume.

Evidence collection:
This Key Event Relationship was developed as part of an Environmental Protection Agency effort to represent putative AOPs from peer-reviewed literature which were heretofore unrepresented in the AOP-Wiki. Brix et al. (2022) focused on identifying Adverse Outcome Pathways associated with chronic copper exposure in aquatic vertebrates through review of existing literature, and provided initial network analysis.
Cited empirical studies are focused on blood sodium plasma concentrations and resulting decreased blood plasma volume in freshwater fish, in support of development of AOP 539 for Brix et al. (2022) content. Mechanisms of osmoregulation and the relationship between ion concentrations and fluid volumes, with sodium as an important ion contributor, refer to the active regulation of fluid volume and concentration of ions.
Authors of KER 3346 did a further evaluation of published peer-reviewed literature to provide additional evidence in support of the key event relationship.

Biological plausibility:
The relationship between blood sodium plasma concentrations and blood plasma volume has been studied in relation to movement associated with osmotic gradients, as well as active transport using adenosine triphosphate to move sodium across membranes against its electrochemical gradient. Through toxicant and electrophysical studies, evidence shows that decreases in blood sodium plasma concentrations lead to decrease in blood plasma volume. Hematocrit values are often used as an indirect measure of blood plasma volume based on the volume of red blood cells in total blood volume (Gordon et al. 2003).

Empirical evidence:
Species | Duration | Dose | Decreased sodium plasma concentration? | Decreased blood plasma volume? | Summary | Citation
Rainbow trout (Oncorhynchus mykiss) | 24 hours | 4.9 umol/L copper | yes | yes | Adult trout showed statistically significant decreased sodium plasma concentrations and resulting decreased plasma volume inferred by statistically significant increased hematocrit. | Wilson and Taylor (1993)
Rainbow trout (Oncorhynchus mykiss) | 6 days | 10.9 ug/L silver nitrate | yes | yes | Adult trout showed statistically significant decreased sodium plasma concentrations and resulting decreased plasma volume. | Wood et al. (1996)
Rainbow trout (Oncorhynchus mykiss) | 6 days | 9.2 ug/L silver nitrate. | yes | yes | Adult trout showed statistically significant decreased sodium plasma concentrations and resulting decreased plasma volume. | Webb and Wood (1998)
Carp (Cyprinus carpio) | 96 hours | 100 ug/L copper nitrate. | yes | yes | Juvenile carp showed statistically significant decreased sodium plasma concentrations and resulting decreased plasma volume inferred by statistically significant increased hematocrit. | De Brouck et al. (2001)
Rainbow trout (Oncorhynchus mykiss) | 60 hours | 20,40,80 ug/L aluminum chloride, low pH 5.1. | yes | yes | Rainbow trout showed dose dependence to exposure, at low pH and 80 ug/L statistically significant decreased sodium plasma concentrations and resulting decreased plasma volume inferred by statistically significant increased hematocrit. | Dussault et al. (2001)
Curimbata (Prochilodus scrofa) | 96 hours | 20, 25, 29 ug/L copper sulfate | yes | yes | Curimbata showed dose-dependence to exposure, at 25, 29 ug/L statistically significant decreased sodium plasma concentrations and resulting decreased plasma volume inferred by statistically significant increased hematocrit. | Mazon et al. (2002)

Taxonomic applicability:
Life Stage: Applies to all life stages.
Sex: Applies to both males and females.
Taxonomic: Freshwater true chordates, with evidence primarily from fish.

References:
Brix, K.V., De Boeck, G., Baken, S., and Fort, D.J. 2022. Adverse Outcome Pathways for Chronic Copper Toxicity to Fish and Amphibians. Environmental Toxicology and Chemistry 41(12): 2911-2927.
De Boeck, G., Vlaeminck, A., Balm, P.H.M., Lock, R.A.C., De Wachter, B., and Blust, R. 2001. Morphological and metabolic changes in common carp, Cyprinus carpio, during short-term copper exposure: Interactions between Cu2+ and plasma cortisol elevation. Environmental Toxicology and Chemistry 20(2): 374–381.
Dussault, E.B., Playle, R.C., Dixon, D.G., McKinley, R.S. 2001. Effects of sublethal, acidic aluminum exposure on blood ions and metabolites, cardiac output, heart rate, and stroke volume of rainbow trout, Oncorhynchus mykiss. Fish Physiology and Biochemistry 25: 347–357.
Gordon, C.J., Fogarty, A.L., Greenleaf, J.E., Taylor, N.A.S., and Stocks, J.M. 2003. Direct and indirect methods for determining plasma volume during thermoneutral and cold-water immersion. European Journal of Applied Physiology 89: 471–474.
Mazon, A.F., Monteiro, E.A.S., Pinheiro, G.H.D., and Fernandes, M.N. 2002. Hematological and physiological changes induced by short-term exposure to copper in the freshwater fish, Prochilodus scrofa. Brazilian Journal of Biology 62(4A): 621-631.
Webb, N.A. and Wood, C.M. 1998. Physiological analysis of the stress response associated with acute silver nitrate exposure in freshwater rainbow trout (Onchorhynchus mykiss). Environmental Toxicology and Chemistry 17(4): 579–588.
Wichmann, L. and Althaus, M. 2020. Evolution of epithelial sodium channels: current concepts and hypotheses. American Journal of Physiology-Regulatory, Integrative and Comparative Physiology 319: R387–R400.
Wilson, R.W. and Taylor, E.W. 1993. The physiological responses of freshwater rainbow trout, Oncorhynchus mykiss, during acutely lethal copper exposure. Journal of Comparative Physiology B 163:38-47.
Wood, C.M., Hogstrand, C., Galvez, F., and Munger, R.S. 1996. The physiology of waterborne silver toxicity in freshwater rainbow trout (Oncorhynchus mykiss) 1. The effects of ionic Ag+. Aquatic Toxicology 35: 93-109.
NOTE: Italics indicate edits from John Frisch September 2024.